Pathway figure: Putative mechanism for Sal B-mediated suppression of h-monDC maturation induced by ox-LDL
Paper: Salvianolic acid B suppresses maturation of human monocyte-derived dendritic cells by activating PPARγ. Aijun Sun, et al. Br J Pharmacol. 2011 Dec;164(8):2042-2053. PMC3246666, F5

Caption: Putative mechanism for Sal B-mediated suppression of h-monDC maturation induced by ox-LDL. h-monDC maturation was stimulated by ox-LDL through TLR4/MyD88-mediated p38–MAPK signalling pathway. This signal cascade could be suppressed by Sal B through up-regulating nuclear translocation and increased transcriptional activity of PPARγ and subsequently down-regulating of TLR4/MyD88-mediated p38–MAPK pathway.
